MNXR196367: UDP-alpha-D-galactose:alpha-L-Fuc-(1->2)-beta-D-Gal-(1->3)-alpha-D-GalNAc-(1->3)-alpha-D-GalNAc-diphospho-ditrans,octacis-undecaprenol alpha-1,3-galactosyltransferase

Reaction: UDP (MNXM1102128) + alpha-L-Fuc-(1->2)-[alpha-D-Gal-(1->3)]-beta-D-Gal-(1->3)-alpha-D-GalNAc-(1->3)-alpha-D-GalNAc-di-trans,octa-cis-undecaprenyl diphosphate (MNXM1368181) + H(+) (MNXM1) = UDP-alpha-D-galactose (MNXM1104754) + alpha-L-Fuc-(1->2)-beta-D-Gal-(1->3)-alpha-D-GalNAc-(1->3)-alpha-D-GalNAc-di-trans,octa-cis-undecaprenyl diphosphate (MNXM1368167)
Mass and charge balanced.
Compounds:
- UDP (MNXM1102128; chebi:58223), C9H11N2O12P2, charge -3, SMILES O=C1C=CN([C@@H]2O[C@H](COP(=O)([O-])OP(=O)([O-])[O-])[C@@H](O)[C@H]2O)C(=O)N1
- alpha-L-Fuc-(1->2)-[alpha-D-Gal-(1->3)]-beta-D-Gal-(1->3)-alpha-D-GalNAc-(1->3)-alpha-D-GalNAc-di-trans,octa-cis-undecaprenyl diphosphate (MNXM1368181; chebi:73993), C89H146N2O31P2, charge -2, SMILES CC(=O)N[C@H]1[C@@H](OP(=O)([O-])OP(=O)([O-])OC/C=C(/C)CC/C=C(/C)CC/C=C(/C)CC/C=C(/C)CC/C=C(/C)CC/C=C(/C)CC/C=C(/C)CC/C=C(/C)CC/C=C(\C)CC/C=C(\C)CCC=C(C)C)O[C@H](CO)[C@H](O)[C@@H]1O[C@H]1O[C@H](CO)[C@H](O)[C@H](O[C@@H]2O[C@H](CO)[C@H](O)[C@H](O[C@H]3O[C@H](CO)[C@H](O)[C@H](O)[C@H]3O)[C@H]2O[C@@H]2O[C@@H](C)[C@@H](O)[C@@H](O)[C@@H]2O)[C@H]1NC(C)=O
- H(+) (MNXM1; mnx:PROTON), H, charge 1, SMILES [H+]
- UDP-alpha-D-galactose (MNXM1104754; chebi:66914), C15H22N2O17P2, charge -2, SMILES O=C1C=CN([C@@H]2O[C@H](COP(=O)([O-])OP(=O)([O-])O[C@H]3O[C@H](CO)[C@H](O)[C@H](O)[C@H]3O)[C@@H](O)[C@H]2O)C(=O)N1
- alpha-L-Fuc-(1->2)-beta-D-Gal-(1->3)-alpha-D-GalNAc-(1->3)-alpha-D-GalNAc-di-trans,octa-cis-undecaprenyl diphosphate (MNXM1368167; chebi:73991), C83H136N2O26P2, charge -2, SMILES CC(=O)N[C@H]1[C@@H](OP(=O)([O-])OP(=O)([O-])OC/C=C(/C)CC/C=C(/C)CC/C=C(/C)CC/C=C(/C)CC/C=C(/C)CC/C=C(/C)CC/C=C(/C)CC/C=C(/C)CC/C=C(\C)CC/C=C(\C)CCC=C(C)C)O[C@H](CO)[C@H](O)[C@@H]1O[C@H]1O[C@H](CO)[C@H](O)[C@H](O[C@@H]2O[C@H](CO)[C@H](O)[C@H](O)[C@H]2O[C@@H]2O[C@@H](C)[C@@H](O)[C@@H](O)[C@@H]2O)[C@H]1NC(C)=O
EC numbers: 2.4.1.309 (UDP-Gal:alpha-L-Fuc-1,2-beta-Gal-1,3-alpha-GalNAc-1,3-alpha-GalNAc-diphosphoundecaprenol alpha-1,3-galactosyltransferase)

The same reaction in each source database:
- MetaCyc RXN-14563: UDP-alpha-D-galactose + alpha-L-Fuc-(1->2)-beta-D-Gal-(1->3)-alpha-D-GalNAc-(1->3)-alpha-D-GalNAc-PP-Und => UDP + alpha-D-Gal-(1->3)-(alpha-L-Fuc-(1->2))-beta-D-Gal-(1->3)-alpha-D-GalNAc-(1->3)-alpha-D-GalNAc-PP-Und + H+
- Rhea 36775: alpha-L-Fuc-(1->2)-beta-D-Gal-(1->3)-alpha-D-GalNAc-(1->3)-alpha-D-GalNAc-di-trans,octa-cis-undecaprenyl diphosphate + UDP-alpha-D-galactose = alpha-L-Fuc-(1->2)-[alpha-D-Gal-(1->3)]-beta-D-Gal-(1->3)-alpha-D-GalNAc-(1->3)-alpha-D-GalNAc-di-trans,octa-cis-undecaprenyl diphosphate + UDP + H(+)
- ModelSEED rxn40237 (UDP-alpha-D-galactose:alpha-L-Fuc-(1->2)-beta-D-Gal-(1->3)-alpha-D-GalNAc-(1->3)-alpha-D-GalNAc-diphospho-ditrans,octacis-undecaprenol alpha-1,3-galactosyltransferase): UDP-galactose + alpha-L-Fuc-(1->2)-beta-D-Gal-(1->3)-alpha-D-GalNAc-(1->3)-alpha-D-GalNAc-diphospho-ditrans,octacis-undecaprenol = UDP + alpha-D-Gal-(1->3)-(alpha-L-Fuc-(1->2))-beta-D-Gal-(1->3)-alpha-D-GalNAc-(1->3)-alpha-D-GalNAc-diphospho-ditrans,octacis-undecaprenol
- ModelSEED rxn47081: UDP-D-galactopyranose + alpha-L-Fuc-(1->2)-beta-D-Gal-(1->3)-alpha-D-GalNAc-(1->3)-alpha-D-GalNAc-diphospho-ditrans,octacis-undecaprenol = UDP + alpha-D-Gal-(1->3)-(alpha-L-Fuc-(1->2))-beta-D-Gal-(1->3)-alpha-D-GalNAc-(1->3)-alpha-D-GalNAc-diphospho-ditrans,octacis-undecaprenol
